iCBG21FR (BioModels MODEL2102050001): G cgb00310
Organism: Corynebacterium glutamicum ATCC 13032
25 reactions and 17 genes.

reaction | equation | compartment | EC | gene rule | PMID
3-oxoadipyl-CoA thiolase | 3-Oxoadipyl-CoA + CoA -> Succinyl-CoA + Acetyl-CoA | cytosol | 2.3.1.174, 2.3.1.16 | lcl_NC_006958_1_prot_WP_003859251_1_2275 | -
Acetyl-CoA C-acetyltransferase | 2 Acetyl-CoA <-> CoA + Acetoacetyl-CoA | cytosol | 2.3.1.9 | lcl_NC_006958_1_prot_WP_003859251_1_2275 | -
Acetyl-CoA C-acyltransferase (butanoyl-CoA) (r) | Butanoyl-CoA + Acetyl-CoA <-> CoA + 3-Oxohexanoyl-CoA | cytosol | 2.3.1.16, 2.3.1.9 | lcl_NC_006958_1_prot_WP_003859251_1_2275 | -
Succinyl-coA reductase (NADPH) | H+ + Succinyl-CoA + NADPH <-> CoA + NADP+ + Succinic semialdehyde | cytosol | 1.2.1.76 | lcl_NC_006958_1_prot_WP_011013348_1_51 | -
Succinate-semialdehyde dehydrogenase (NAD) | NAD+ + Succinic semialdehyde + H2O -> NADH + 2 H+ + Succinate | cytosol | 1.2.1.16, 1.2.1.24 | lcl_NC_006958_1_prot_WP_011013348_1_51 or lcl_NC_006958_1_prot_WP_011015326_1_2588 | -
Succinate-semialdehyde dehydrogenase (NADP) | H2O + NADP+ + Succinic semialdehyde -> Succinate + 2 H+ + NADPH | cytosol | 1.2.1.79, 1.2.1.16 | lcl_NC_006958_1_prot_WP_011013348_1_51 or lcl_NC_006958_1_prot_WP_011013720_1_527 or lcl_NC_006958_1_prot_WP_011015326_1_2588 | -
Aminobutyraldehyde dehydrogenase | 4-Aminobutanal + H2O + NAD+ -> 4-Aminobutanoate + NADH + 2 H+ | cytosol | 1.2.1.3, 1.2.1.-, 1.2.1.19 | lcl_NC_006958_1_prot_WP_011013661_1_441 or lcl_NC_006958_1_prot_WP_011013720_1_527 or lcl_NC_006958_1_prot_WP_011015295_1_2545 | -
4-aminobutyrate transaminase | 2-Oxoglutarate + 4-Aminobutanoate -> L-Glutamate + Succinic semialdehyde | cytosol | 2.6.1.19 | lcl_NC_006958_1_prot_WP_011013682_1_467 or lcl_NC_006958_1_prot_WP_011015122_1_2318 | -
Oxoglutarate dehydrogenase (dihydrolipoamide S-succinyltransferase) | S Succinyldihydrolipoamide + CoA -> Dihydrolipoamide + Succinyl-CoA | cytosol | 2.3.1.61 | lcl_NC_006958_1_prot_WP_011014958_1_2098 | -
Pyruvate dehydrogenase (dihydrolipoamide dehydrogenase) reversible | NAD+ + Dihydrolipoamide -> NADH + Lipoamide + H+ | cytosol | 1.8.1.4, 1.8.1.- | lcl_NC_006958_1_prot_WP_011013602_1_357 or lcl_NC_006958_1_prot_WP_011013815_1_665 | -
Pyruvate dehydrogenase (lipoamide) | Pyruvate + Lipoamide + H+ -> CO2 + S-Acetyldihydrolipoamide | cytosol | 1.2.4.1 | lcl_NC_006958_1_prot_WP_011013602_1_357 | -
Aldehyde dehydrogenase  formaldehyde  NAD | NAD+ + H2O + Formaldehyde -> NADH + 2 H+ + Formate | cytosol | 1.2.1.46 | lcl_NC_006958_1_prot_WP_003863269_1_315 or lcl_NC_006958_1_prot_WP_011013571_1_326 or lcl_NC_006958_1_prot_WP_011013720_1_527 or lcl_NC_006958_1_prot_WP_011015295_1_2545 | -
Aldehyde dehydrogenase (acetaldehyde, NAD) | NAD+ + H2O + Acetaldehyde -> NADH + Acetate + 2 H+ | cytosol | 1.2.1.5, 1.2.1.3 | lcl_NC_006958_1_prot_WP_011013720_1_527 or lcl_NC_006958_1_prot_WP_011015295_1_2545 or lcl_NC_006958_1_prot_WP_011015386_1_2669 or lcl_NC_006958_1_prot_WP_011265946_1_2345 | -
Aldehyde dehydrogenase (acetaldehyde, NADP) | H2O + Acetaldehyde + NADP+ -> Acetate + NADPH + 2 H+ | cytosol | 1.2.1.5, 1.2.1.4, 1.2.1.- | lcl_NC_006958_1_prot_WP_011013720_1_527 or lcl_NC_006958_1_prot_WP_011015386_1_2669 | -
Aldehyde dehydrogenase  propanal  NAD | H2O + NAD+ + Propanal -> NADH + Propionate (n-C3:0) + 2 H+ | cytosol | - | lcl_NC_006958_1_prot_WP_011013720_1_527 or lcl_NC_006958_1_prot_WP_011015295_1_2545 | -
Aldehyde dehydrogenase  aminoacetaldehyde  NAD | Aminoacetaldehyde + NAD+ + H2O -> NADH + H+ + Glycine | cytosol | - | lcl_NC_006958_1_prot_WP_011013720_1_527 or lcl_NC_006958_1_prot_WP_011015295_1_2545 | -
Aldehyde dehydrogenase (butanal, NAD) | H2O + NAD+ + Butanal -> NADH + 2 H+ + Butyrate (n-C4:0) | cytosol | - | lcl_NC_006958_1_prot_WP_011013720_1_527 or lcl_NC_006958_1_prot_WP_011015295_1_2545 | -
Aldehyde dehydrogenase  hexanal  NAD | NAD+ + H2O + Hexanal -> NADH + 2 H+ + Hexanoate (n-C6:0) | cytosol | 1.2.1.5, 1.2.1.36, 1.2.1.3, 1.2.1.48 | lcl_NC_006958_1_prot_WP_011013720_1_527 or lcl_NC_006958_1_prot_WP_011015295_1_2545 | -
Betaine-aldehyde dehydrogenase | NAD+ + H2O + Betaine aldehyde -> NADH + 2 H+ + Glycine betaine | cytosol | 1.2.1.8 | lcl_NC_006958_1_prot_WP_011013720_1_527 | -
Betaine-aldehyde dehydrogenase | H2O + Betaine aldehyde + NADP+ -> 2 H+ + NADPH + Glycine betaine | cytosol | 1.2.1.8 | lcl_NC_006958_1_prot_WP_011013720_1_527 | -
Glycolaldehyde dehydrogenase | Glycolaldehyde + H2O + NAD+ -> NADH + 2 H+ + Glycolate | cytosol | 1.2.1.21 | lcl_NC_006958_1_prot_WP_011013720_1_527 or lcl_NC_006958_1_prot_WP_011015295_1_2545 | -
Glyoxylate oxidase | Glyoxylate + H2O + NAD+ -> NADH + 2 H+ + Oxalate | cytosol | - | lcl_NC_006958_1_prot_WP_011013720_1_527 or lcl_NC_006958_1_prot_WP_011015295_1_2545 or lcl_NC_006958_1_prot_WP_011015386_1_2669 | -
D-Glyceraldehyde dehydrogenase | D-Glyceraldehyde + NAD+ + H2O -> (R)-Glycerate + NADH + 2 H+ | cytosol | 1.2.1.3 | lcl_NC_006958_1_prot_WP_011013720_1_527 or lcl_NC_006958_1_prot_WP_011015295_1_2545 or lcl_NC_006958_1_prot_WP_011015386_1_2669 | -
Lactaldehyde dehydrogenase | L-Lactaldehyde + NAD+ + H2O -> NADH + 2 H+ + L-Lactate | cytosol | 1.2.1.22 | lcl_NC_006958_1_prot_WP_011013720_1_527 or lcl_NC_006958_1_prot_WP_011015295_1_2545 or lcl_NC_006958_1_prot_WP_011015386_1_2669 | -
Pyruvate dehydrogenase | Pyruvate + NAD+ + CoA -> NADH + Acetyl-CoA + CO2 | cytosol | 1.2.1.51, 1.8.1.4, 1.2.4.1, 1.2.1.-, 2.3.1.12 | lcl_NC_006958_1_prot_WP_042383473_1_2879 or (lcl_NC_006958_1_prot_WP_011014958_1_2098 and lcl_NC_006958_1_prot_WP_011014985_1_2132) or (lcl_NC_006958_1_prot_WP_011013602_1_357 and lcl_NC_006958_1_prot_WP_011014958_1_2098 and lcl_NC_006958_1_prot_WP_011014985_1_2132) | -